Deoxy-Ribonucleoside-Diphosphates (cpd26939) in ModelSEED biochemistry

formula C5H9O9P2R, charge -2; SMILES *[C@H]1C[C@H](O)[C@@H](COP(=O)([O-])OP(=O)([O-])O)O1

Synonyms: 2'-deoxyribonucleoside diphosphate; a 2'-deoxyribonucleoside diphosphate; a deoxynucleoside diphosphate; a deoxyribonucleoside diphosphate; deoxynucleoside diphosphate; deoxyribonucleoside diphosphate

MetaCyc Deoxy-Ribonucleoside-Diphosphates

Formed in:
- ATP + H+ + Deoxy-Ribonucleoside-Monophosphates <=> ADP + Deoxy-Ribonucleoside-Diphosphates (rxn19458, EC 2.7.4.13)
Consumed in:
- H2O + Deoxy-Ribonucleoside-Diphosphates + Ox-Thioredoxin <=> Red-Thioredoxin + Ribonucleoside-Diphosphates (rxn20781, EC 1.17.4.1)
- H2O + Acceptor + Deoxy-Ribonucleoside-Diphosphates <=> Donor-H2 + Ribonucleoside-Diphosphates (rxn25974, EC 1.17.4.-)